A glycan

Properties
* Mass: 2372.2
* Composition: (Gal)4 (GlcNAc)6 (Man)3

This glycan is (Gal)4 (GlcNAc)6 (Man)3.
KEGG glycan G04029

Cross-references
* CCSD
* GlyTouCan: G45882CQ
* JCGGDB: JCGG-STR010649
